MNXR152553: UDP-glucose:ferulate D-glucosyltransferase

Reaction: UDP + 1-O-[(E)-feruloyl]-beta-D-glucose = UDP-alpha-D-glucose + (E)-ferulate
Mass and charge balanced.
Compounds:
- UDP (MNXM1102128; chebi:58223), C9H11N2O12P2, charge -3, SMILES O=C1C=CN([C@@H]2O[C@H](COP(=O)([O-])OP(=O)([O-])[O-])[C@@H](O)[C@H]2O)C(=O)N1
- 1-O-[(E)-feruloyl]-beta-D-glucose (MNXM13920; chebi:81321), C16H20O9, charge 0, SMILES COC1=CC(/C=C/C(=O)O[C@@H]2O[C@H](CO)[C@@H](O)[C@H](O)[C@H]2O)=CC=C1O
- UDP-alpha-D-glucose (MNXM1364019; chebi:58885), C15H22N2O17P2, charge -2, SMILES O=C1C=CN([C@@H]2O[C@H](COP(=O)([O-])OP(=O)([O-])O[C@H]3O[C@H](CO)[C@@H](O)[C@H](O)[C@H]3O)[C@@H](O)[C@H]2O)C(=O)N1
- (E)-ferulate (MNXM573; chebi:29749), C10H9O4, charge -1, SMILES COC1=CC(/C=C/C(=O)[O-])=CC=C1O
EC numbers: 2.4.1.120 (sinapate 1-glucosyltransferase); 2.4.1.126 (hydroxycinnamate 4-beta-glucosyltransferase)

The same reaction in each source database:
- KEGG R08839 (UDP-glucose:ferulate D-glucosyltransferase): UDP-glucose + Ferulate <=> 1-O-Feruloyl-beta-D-glucose + UDP
- Rhea 57468: (E)-ferulate + UDP-alpha-D-glucose = 1-O-[(E)-feruloyl]-beta-D-glucose + UDP
- ModelSEED rxn14079 (UDP-glucose:ferulate D-glucosyltransferase; R08839): UDP-glucose + H+ + Ferulate = UDP + 1-Feruloyl-D-glucose
